2,5-dichlorotoluene degradation

Organisms with evidence: Cupriavidus sp. PS12
Source: MetaCyc
The source copy stores no step order; order and directions below are inferred from shared metabolites.

Steps:
1. 2,5-dichlorotoluene + oxygen + NADH + H+ => (1R,2S)-3,6-dichloro-4-methylcyclohexa-3,5-diene-1,2-diol + NAD+ (EC 1.14.12.26; RXN-10091)
   enzyme: 2,5-dichlorotoluene dioxygenase [Cupriavidus sp. PS12], encoded by tecA2 (O24677) + tecA1 (O24676) + tecA3 (O24678) + tecA4 (O24679)
2. (1R,2S)-3,6-dichloro-4-methylcyclohexa-3,5-diene-1,2-diol + NAD+ => 3,6-dichloro-4-methylcatechol + NADH + H+ (EC 1.3.1.119; RXN-10094)
   enzyme: 2,5-dichlorotoluene dihydrodiol dehydrogenase [Cupriavidus sp. PS12], encoded by tecB (O69264)
3. 3,6-dichloro-4-methylcatechol + oxygen => 2,5-dichloro-3-methyl-muconate + 2 H+ (RXN-10097)
   enzyme: 3,6-dichloro-4-methylcatechol 1,2-dioxygenase, gene not recorded (protein chlorocatechol 1,2-dioxygenase subunit)
4. 2,5-dichloro-3-methyl-muconate + H+ <=> 2,5-dichloro-3-methyl-muconolactone (EC 5.5.1.7; RXN-10102)
   enzyme: 2,5-dichloro-3-methyl-muconate 3,6 cycloisomerase, gene not recorded (protein chloromuconate cycloisomerase subunit)
5. 2,5-dichloro-3-methyl-muconolactone + H+ <=> 3,6-dichloro-3a-methyl-dihydro-3H-furo[3,2-b]furan-2,5-dione (EC 5.5.1.7; RXN-10105)
   enzyme: 2,5-dichloro-3-methyl-muconolactone cycloisomerase, gene not recorded (protein chloromuconate cycloisomerase subunit)
6. 3,6-dichloro-3a-methyl-dihydro-3H-furo[3,2-b]furan-2,5-dione => 2-chloro-3-methyl-dienelactone + chloride + 2 H+ (RXN-17087; spontaneous)
7. 2-chloro-3-methyl-dienelactone + H2O => 2-chloro-3-methyl-maleylacetate + H+ (RXN-10108)
   enzyme: 2-chloro-3-methyl-dienelactone hydrolase, gene not recorded

Genes (5): tecA2, tecA1, tecA3, tecA4, tecB

Identifier: PWY-6191
Pathway class: Dichlorotoluene Degradation
Expected taxonomic range: Bacteria
Key reactions: 2,5-dichlorotoluene dioxygenase
